Relations of Homo sapiens KLK9 in Comparative Toxicogenomics Database, through Pathway Commons

KLK9 is affected by 2,3,7,8-tetrachlorodibenzodioxine [PMID 23152189]; Arsenic [PMID 32525701]; benzo[a]pyrene [PMID 27901495]; bisphenol A [PMID 31601247]; cadmium atom [PMID 35301059].